G00005 (cpd30047) in ModelSEED biochemistry

Formed in:
- GDP-mannose + G00004 <=> GDP + G00005 (rxn34318)
Consumed in:
- GDP-mannose + G00005 <=> GDP + G10526 (rxn34317)